Pathway figure: DC-based cancer vaccines
Paper: DC-based cancer vaccines. Eli Gilboa. J Clin Invest. 2007 May 1;117(5):1195-1203. PMC1857263, F2

Caption: (A) The endogenous MHC class I presentation pathway leads to the activation of CD8+ T cells. Antigens expressed in the cells or introduced into the cytoplasm are degraded by the proteasome complex to generate short peptides that are translocated into the ER through special pores controlled by the transporter associated with antigen processing (TAP) proteins. In the lumen of the ER, the peptides associate with newly synthesized MHC class I molecules and the peptide–MHC class I complex is transported to the cell surface, where it is presented to CD8+ T cells expressing the cognate TCR (that is, the TCR that recognizes the particular peptide-MHC complex). Therefore, delivery into DCs of nucleic acid–encoded antigen, which needs to be translated in the cytoplasm, favors the generation of MHC class I–restricted CD8+ T cell responses. TGN, trans-Golgi network. (B) The exogenous MHC class II presentation pathway leads to the activation of CD4+ T cells. Antigens captured by professional APCs such as macrophages and DCs are routed through the endosome, where they undergo partial proteolytic degradation to generate peptides that associate with nascent MHC class II molecules. The peptide–MHC class II complexes are transported to the cell surface and presented to cognate CD4+ T cells. Therefore, generation of CD4+ T cell responses is favored by vaccination with whole protein–based antigens.
